D-alanine gamma-glutamyltransferase
EC 2.3.2.14
Class: Transferases > Acyltransferases > Aminoacyltransferases
Systematic name: L-glutamine:D-alanine gamma-glutamyltransferase

[Reaction]
  L-glutamine + D-alanine = NH3 + gamma-L-glutamyl-D-alanine

[Reactions in KEGG]
  D-Alanine + L-Glutamine <=> Ammonia + gamma-L-Glutamyl-D-alanine (R01149)

[Substrates]
  L-glutamine; D-alanine

[Products]
  NH3; gamma-L-glutamyl-D-alanine

[Comment]
  D-Phenylalanine and D-2-aminobutyrate can also act as acceptors, but more slowly. The enzyme also catalyses some of the reactions of EC 2.3.2.2 (gamma-glutamyltransferase).

[History]
  EC 2.3.2.14 created 1989

[References]
  Kawasaki Y et al. Occurrence and some properties of a novel gamma-glutamyltransferase responsible for the synthesis of gamma-L-glutamyl-D-alanine in pea-seedlings. Biochim Biophys Acta 716:194-200 (1982)
